ATP2B1: innate immunity interactions
Curated in InnateDB. Organism: Homo sapiens.

ERBB2IP physically interacts with ATP2B1 (physical interaction). peptide array, PMID 15123239; unspecified method, PMID 15123239
NOS3 interacts with ATP2B1 (physical association). coimmunoprecipitation, endothelial cell, umbilical vein endothelial cell line, PMID 20211863